STK39: pathway-derived functional interactions
Reactome functional interaction network. Organism: Homo sapiens.

- STK39 is acted on by [activation] CD28, CD80, CD86.
- STK39 is functionally linked, without direction, to [same complex, shared input] PRKCQ.